Pathway: 1-deoxy-D-xylulose 5-phosphate biosynthesis
Organism: Proteus mirabilis (strain HI4320)

Class: Metabolic intermediate biosynthesis

Sub-pathway: 1-deoxy-D-xylulose 5-phosphate from D-glyceraldehyde 3-phosphate and pyruvate
Step 1 of 1: 1-deoxy-D-xylulose-5-phosphate synthase, gene dxs (PMI0094), UniProt B4EU31, EC 2.2.1.7
  D-glyceraldehyde 3-phosphate + pyruvate + H(+) = 1-deoxy-D-xylulose 5-phosphate + CO2 [RHEA:12605]
  Cofactors: Mg(2+), thiamine diphosphate
  Function: Catalyzes the acyloin condensation reaction between C atoms 2 and 3 of pyruvate and glyceraldehyde 3-phosphate to yield 1-deoxy-D-xylulose-5-phosphate (DXP).
  Evidence for the pathway: by sequence model
